MNXR163285: XOLESte

Reaction: (chole)sterol ester (MNXM1094433) [side 1] = (chole)sterol ester (MNXM1094433) [side 2]
Mass and charge balanced. Transport between compartments.

The same reaction in each source database:
- BiGG XOLESte_16_0 (XOLESte): (chole)sterol ester [extracellular] = (chole)sterol ester [cytosol]
